PLA2G2C (Homo sapiens): relations recorded in Comparative Toxicogenomics Database

PLA2G2C is affected by Arsenic [PMID 25325195]; aflatoxin B1 [PMID 27153756]; benzo[a]pyrene [PMID 27901495]; propofol [PMID 35238236].